Schematic diagram showing the activation of Ca2+ signal transduction pathway and other miscellaneous pathways in response to the electrical and mechanical stimulations
Electrospun Polyvinylidene Fluoride-Based Fibrous Scaffolds with Piezoelectric Characteristics for Bone and Neural Tissue Engineering. Yuchao Li, et al. Nanomaterials (Basel). 2019 Jul;9(7):952. PMC6669491, F1

Schematic diagram showing the activation of Ca2+ signal transduction pathway and other miscellaneous pathways in response to the electrical and mechanical stimulations. Ca2+ is an important signal transducer.
